malate-aspartate shuttle
Source: HumanCyc, through Pathway Commons. Organism: Homo sapiens.
The pairs below are inferred automatically from reactions and complexes. Any citations are for those, not for the pair itself.

Binary relations derived from the pathway's reactions:
- GOT1 catalyses a step that precedes the step catalysed by GOT1L1 [PMID 3346220, 7113743, 27827456]; MDH1 [PMID 2225456, 2241899, 2775751, 3052244, 3346220, 6625603 and 10 more]; MDH2 [PMID 7460273, 20167786].
- GOT1L1 catalyses a step that precedes the step catalysed by GOT1 [PMID 3346220, 7113743, 27827456]; MDH1 [PMID 6625603]; MDH2 [PMID 20167786].
- MDH1 catalyses a step that precedes the step catalysed by GOT1L1 [PMID 6625603]; GOT1 [PMID 2225456, 3346220, 6625603, 6930651, 7460273, 9933076 and 2 more].
- MDH2 catalyses a step that precedes the step catalysed by GOT1L1 [PMID 20167786]; GOT1 [PMID 7460273, 20167786].
- (S)-malate(2-) is consumed under control of MDH1 [PMID 6625603, 9933076, 15565635]; MDH2 [PMID 9792106, 9933076, 15565635, 16740313, 20167786, 35366151 and 2 more].
- oxaloacetate(2-) is consumed under control of GOT1L1; GOT1 [PMID 7460273]; MDH1 [PMID 2775751, 3052244, 6625603, 15565635, 22971926, 31538237 and 2 more]; MDH2 [PMID 20167786].
- 2-oxoglutarate(2-) is consumed under control of GOT1L1; GOT1 [PMID 2225456, 2241899, 3346220, 6930651, 7113743, 7460273 and 3 more].
- L-glutamate(1-) is consumed under control of GOT1L1; GOT1 [PMID 2225456, 3346220, 6930651, 7113743, 7460273, 15189131 and 1 more].
- L-aspartate(1-) is consumed under control of GOT1L1; GOT1 [PMID 2225456, 2241899, 6930651, 7460273, 30365304].
- (S)-malate(2-) is used to produce oxaloacetate(2-) [PMID 9792106, 16740313, 35366151, 36139014, 36420423].
- oxaloacetate(2-) is used to produce (S)-malate(2-) [PMID 2775751, 3052244, 15565635, 22971926, 31538237, 32916028 and 1 more]; 2-oxoglutarate(2-) [PMID 2241899, 4052435, 26902786, 31422819]; L-aspartate(1-) [PMID 2241899, 4052435, 14170323, 26902786, 31422819].
- 2-oxoglutarate(2-) is used to produce oxaloacetate(2-) [PMID 2241899, 4052435, 30365304]; L-glutamate(1-) [PMID 429360, 454616, 754189, 1737786, 1931970, 1973834 and 49 more].
- L-glutamate(1-) is used to produce 2-oxoglutarate(2-) [PMID 429360, 454616, 754189, 1737786, 1931970, 1973834 and 43 more]; L-aspartate(1-) [PMID 2225456, 2241899, 4052435, 6930651, 26902786, 31422819].
- L-aspartate(1-) is used to produce oxaloacetate(2-) [PMID 2241899, 4052435, 30365304]; L-glutamate(1-) [PMID 2225456, 2241899, 2564390, 2886907, 4052435, 6930651 and 1 more].
- GOT1 controls production of oxaloacetate(2-) [PMID 2241899, 7460273, 30365304]; 2-oxoglutarate(2-) [PMID 2225456, 3346220, 6930651, 7113743, 7460273, 15189131 and 1 more]; L-glutamate(1-) [PMID 2225456, 2241899, 3346220, 6930651, 7113743, 7460273 and 3 more]; L-aspartate(1-) [PMID 2225456, 6930651, 7460273].
- GOT1L1 controls production of 2-oxoglutarate(2-), L-aspartate(1-), L-glutamate(1-), oxaloacetate(2-).
- MDH1 controls production of (S)-malate(2-) [PMID 2775751, 3052244, 6625603, 9933076, 15565635, 22971926 and 3 more]; oxaloacetate(2-) [PMID 6625603].
- MDH2 controls production of (S)-malate(2-) [PMID 9933076, 15565635, 20167786]; oxaloacetate(2-) [PMID 9792106, 16740313, 20167786, 35366151, 36139014, 36420423].
- oxaloacetate(2-) reacts with L-glutamate(1-) [PMID 2241899, 4052435, 26902786, 31422819].
- 2-oxoglutarate(2-) reacts with L-aspartate(1-) [PMID 2225456, 2241899, 4052435, 6930651, 30365304].

Genes (4): GOT1, GOT1L1, MDH1, MDH2
Small molecules (5): (S)-malate(2-); 2-oxoglutarate(2-); L-aspartate(1-); L-glutamate(1-); oxaloacetate(2-)